POC1A
Organism: Homo sapiens
Identifier: Q8NBT0
Protein name: POC1 centriolar protein homolog A

Regulation collected from pathway and interaction resources:
AR (Androgen receptor) regulates transcription of POC1A [HTRIdb; PMID 20610535]
Binding partners, no direction known: NUDC [HINT, IntAct, Lit-BM-17; PMID 33961781, 25036637, 26638075]

Intercellular roles and location: intracellular